Regulated entity: PCDHGB1
Type: protein
Organism: Homo sapiens
Identifier: Q9Y5G3
Protein name: Protocadherin gamma-B1

Curated causal relations that act on it:
PCDHA10 (Protocadherin alpha-10) up-regulates the activity of PCDHGB1 by binding.
  Evidence (PMID 16697637; Homo sapiens, central nervous system): The clustered protocadherins comprise the largest subfamily of the cadherin superfamily and are predominantly expressed in the nervous system. Pcdh-alpha proteins interact with beta1-integrin to promote cell adhesion. They also form oligomers with Pcdh-gamma proteins at the same membrane sites.

PCDHA2 (Protocadherin alpha-2) up-regulates the activity of PCDHGB1 by binding.
  Evidence (PMID 16697637; Homo sapiens, central nervous system): The clustered protocadherins comprise the largest subfamily of the cadherin superfamily and are predominantly expressed in the nervous system. Pcdh-alpha proteins interact with beta1-integrin to promote cell adhesion. They also form oligomers with Pcdh-gamma proteins at the same membrane sites.